# NAD+ + Protein N6-acetyl-L-lysine + H2O <=> Nicotinamide + Protein lysine + O-Acetyl-ADP-ribose + H+
KEGG reaction R10634

## Equation
NAD+ + Protein N6-acetyl-L-lysine + H2O <=> Nicotinamide + Protein lysine + O-Acetyl-ADP-ribose + H+

## Compounds
- H2O (C00001, H2O)
- NAD+ (C00003, C21H28N7O14P2)
- H+ (C00080, H)
- Nicotinamide (C00153, C6H6N2O)
- Protein lysine (C02188, C7H13N3O2R2)
- O-Acetyl-ADP-ribose (C20658, C17H25N5O15P2)
- Protein N6-acetyl-L-lysine (C20743, C9H15N3O3R2)

## Substrate-product pairs
- NAD+ / Nicotinamide (RC00033)
- Protein lysine / Protein N6-acetyl-L-lysine (RC00096)

## Pathways
- Nicotinate and nicotinamide metabolism (map00760)
- Metabolic pathways (map01100)

## Enzymes
- protein acetyllysine N-acetyltransferase (EC 2.3.1.286)

## Orthologs
- NAD-dependent protein deacetylase SIR2 (SIR2, K11121): budding yeast SIR2, HST4, HST1, HST3, HST2
- NAD-dependent protein deacetylase sirtuin 1 (SIRT1, SIR2L1, K11411): human SIRT1
- NAD-dependent protein deacetylase sirtuin 2 (SIRT2, SIR2L2, K11412): human SIRT2
- NAD-dependent protein deacetylase sirtuin 3 (SIRT3, SIR2L3, K11413): human SIRT3
- NAD-dependent protein deacetylase/lipoamidase sirtuin 4 (SIRT4, SIR2L4, K11414): human SIRT4; Arabidopsis SRT2
- NAD-dependent protein deacetylase sirtuin 5 (SIRT5, SIR2L5, K11415): human SIRT5
- NAD-dependent protein deacetylase sirtuin 6 (SIRT6, SIR2L6, K11416): human SIRT6; Arabidopsis SRT1
- NAD-dependent protein deacetylase sirtuin 7 (SIRT7, SIR2L7, K11417): human SIRT7
- NAD-dependent protein deacetylase/lipoamidase (cobB, srtN, K12410): E. coli cobB

## Comment
- Sirtuin

## Cross-references
- RHEA: 43639
